# HNF4A
Organism: Homo sapiens
Identifier: F1D8S2

Regulation collected from pathway and interaction resources:
1. Signalling regulators without a cited paper, each acts on HNF4A: MAPK14, PRKAA2 [iPTMnet]

SIGNOR pathways: Glucocorticoid receptor Signaling
NetPath pathways: Transforming growth factor beta (TGF-beta) receptor
SignaLink pathways: Nuclear hormone receptor